Receptor: BMPR1B+BMPR2+ACVR1B
Organism: Homo sapiens

Ligands in cell-cell communication lists:
1. BMP15+GDF9: listed by ICELLNET v2; Cytokine: TGF; PMID 23382188
2. GDF2+BMP15: listed by CellPhoneDB v5; Signaling by BMP; ligand-receptor